# Apoptosis
Organism: Homo sapiens
Source: CPAD, pathway category

Members (40):
- ADAM10, ARL6IP5, BAD, BSG, CALB2, FOXP3, GJA1, HGF, HMGN5, HOXC9, HSPA5, IFNA13, IL32, KDM4B, KPNB1, LDHA, LRPPRC, MAL, MMD, MTDH, NAA40, NAIF1, NNMT, OPN3, PCSK6, PDCD4, PDCD5, PHB1, PML, PPARG, PPARGC1A, PTK2, RHOBTB2, STAT5B, TGFA, TLR3, TNFSF10, TP53, TUSC2, WWOX